Organism: Homo sapiens
Modification: phosphorylation

Substrates and sites (the sources may list a subunit or partner of the modifying enzyme):
1. ACTR2: Tyr202 [PhosphoSite]; Thr237 [PhosphoSite, REACH, RLIMS-P; PMID 25601402, 30456391]; Thr238 [PhosphoSite, REACH; PMID 30456391]
2. CHUK: Ser176 [HPRD, KEA, NCI-PID, PhosphoSite, REACH, RLIMS-P, Reactome, SIGNOR, Sparser, dbPTM; PMID 16286467, 18515365, 9520446, 9819420, 10209157, 10229185, 11239468, 12556537, 16691505, 17967430, 20685151, 23915189, 26948423, 33187137, 33375283]; Ser180 [HPRD, KEA, NCI-PID, PhosphoSite, REACH, Reactome, SIGNOR, Sparser; PMID 16286467, 9819420, 11239468, 12556537, 16691505, 26948423, 33187137, 9520446]
3. G6PD: Ser8 [PhosphoSite]; Ser40 [PhosphoSite, SIGNOR; PMID 33398181]; Ser278 [PhosphoSite]; Ser486 [PhosphoSite]
4. IKBKB: Ser177 [HPRD, KEA, PhosphoSite, phosphoELM; PMID 10022904, 10195894, 10779355, 11460167, 9689078]; Ser181 [HPRD, KEA, PhosphoSite, phosphoELM; PMID 10022904, 10195894, 10779355, 11460167, 9689078]
5. NFKB2: Ser865 [KEA; PMID 11239468]; Ser866 [HPRD, KEA, NCI-PID, PhosphoNetworks, PhosphoSite, REACH, SIGNOR, dbPTM, phosphoELM; PMID 11239468, 11687592, 15140882, 27121163]; Ser869 [KEA; PMID 11239468]; Ser870 [HPRD, KEA, NCI-PID, PhosphoNetworks, PhosphoSite, SIGNOR, dbPTM, phosphoELM; PMID 11239468, 11687592, 15140882]
6. NFKBIA: Ser32 [HPRD, KEA, PhosphoSite, phosphoELM; PMID 10398585, 10723127, 12138192, 12403772, 16007147, 7796813, 8601309, 8657102, 9214631, 9721103]; Ser36 [HPRD, KEA, PhosphoSite, phosphoELM; PMID 10398585, 10421793, 10783893, 12138192, 12403772, 16007147, 7796813, 8601309, 8657102, 9721103]
7. STAT3: Tyr705 [REACH, SIGNOR, Sparser; PMID 17543278, 20685151]; Ser727 [REACH, SIGNOR, Sparser; PMID 17543278]

Enzyme: MAP3K14
Protein name: Mitogen-activated protein kinase kinase kinase 14